YEA6 (SGD:S000000732)
GO-CAM causal activity model. Organism: Saccharomyces cerevisiae S288C.

Annotated activities:
- YEA6 has NAD transmembrane transporter activity [PMID 16291748]
- YEA6 acts in NAD transmembrane transport [PMID 16291748]
Other statements:
- YEA6 (located in mitochondrion) [PMID 14562095]